A KEGG ortholog group

This ortholog is E3 ubiquitin-protein ligase RFI2 and related proteins.
KEGG ortholog K28593
Symbol: RFI2
EC: 2.3.2.27

Genes in model organisms
  Arabidopsis thaliana (thale cress): AT2G15260, RFI2, AT3G05545, AT4G13490
  Oryza sativa japonica (Japanese rice): 4326477, 4337844, 4346180, 4347544
